Automatic matches of the figure's words to Homo sapiens gene names (unchecked): GAPDH, SLC2A3, PARP1

Caption: Mechanisms of neuronal glucotoxicity. In the early stages of hyperglycemia, there is an upregulation of glucose flux through glycolysis and the tricarboxylic acid cycle (TCA). This results in enhanced electron donor supply to the mitochondrial electron transport chain, leading to an increase in the proton gradient across the mitochondrial inner membrane which promotes the formation of reactive oxygen species (ROS). ROS-induced DNA damage triggers the activation of the NAD+-dependent DNA repair enzyme, poly (adenosine diphosphate-ribose) polymerase 1 (PARP1), responsible for depleting neuronal NAD+. The increase in intracellular glucose activates the polyol pathway which, in concert with PARP1, reduces intracellular NAD+ inhibiting glyceraldehyde triphosphate dehydrogenase (GAPDH) and therefore glycolysis. The inhibition of GAPDH provokes the accumulation of upstream triose phosphates then converted to glycating agents, thereby promoting the formation of advanced glycation end products (AGEs). The accumulation of fructose, another metabolite upstream GAPDH, triggers the activation of the hexosamine pathway and the subsequent build-up of UDP-N-acetylglucosamine (UDP-GlcNAc). Furthermore, the activation of the polyol pathway depletes NADPH and, alongside mitochondrial ROS, contributes to oxidative stress in light of its role as a cofactor for glutathione reductase, which, in turn, is crucial in maintaining the intracellular pool of reduced glutathione.
Paper: Diabetes, a Contemporary Risk for Parkinson’s Disease: Epidemiological and Cellular Evidences. Domenico Sergi, et al. Front Aging Neurosci. 2019;11:302. PMC6856011, Figure 1
Pathway figure: Mechanisms of neuronal glucotoxicity
